[histone H3]-lysine(4) N-methyltransferase
Rhea reaction RHEA:60264

Enzyme classification: EC 2.1.1.364, [histone H3]-lysine(4) N-methyltransferase
Equation: L-lysyl(4)-[histone H3] + S-adenosyl-L-methionine = N(6)-methyl-L-lysyl(4)-[histone H3] + S-adenosyl-L-homocysteine + H(+)
Left side:
- L-lysyl(4)-[histone H3]: GENERIC:15547; reactive part L-lysine residue (CHEBI:29969)
- S-adenosyl-L-methionine [S-adenosyl-L-methionine zwitterion]: CHEBI:59789; formula C15H23N6O5S, charge 1; SMILES C[S+](CC[C@H]([NH3+])C(=O)[O-])C[C@H]1O[C@@H](n2cnc3c(N)ncnc32)[C@H](O)[C@@H]1O
Right side:
- N(6)-methyl-L-lysyl(4)-[histone H3]: GENERIC:15543; reactive part N(6)-methyl-L-lysine residue (CHEBI:61929, position 4)
- S-adenosyl-L-homocysteine [S-adenosyl-L-homocysteine zwitterion]: CHEBI:57856; formula C14H20N6O5S, charge 0; SMILES Nc1ncnc2c1ncn2[C@@H]1O[C@H](CSCC[C@H]([NH3+])C(=O)[O-])[C@@H](O)[C@H]1O
- H(+) [hydron]: CHEBI:15378; formula H, charge 1; SMILES [H+]
Reaction SMILES (left to right): *N[C@@H](CCCC[NH3+])C(*)=O.C[S+](CC[C@H]([NH3+])C(=O)[O-])C[C@H]1O[C@@H](N2C=NC3=C2N=CN=C3N)[C@H](O)[C@@H]1O>>*N[C@@H](CCCC[NH2+]C)C(*)=O.NC1=NC=NC2=C1N=CN2[C@@H]1O[C@H](CSCC[C@H]([NH3+])C(=O)[O-])[C@@H](O)[C@H]1O.[H+]
Status: approved, chemically balanced.
Gene Ontology function: GO:0140945 histone H3K4 monomethyltransferase activity
Cross-references: MetaCyc RXN-20598
Comment: RHEA:60264 part of RHEA:60260 RHEA:60264 part of RHEA:64448
Specific form of: L-lysyl-[histone] + S-adenosyl-L-methionine = N(6)-methyl-L-lysyl-[histone] + S-adenosyl-L-homocysteine + H(+) (RHEA:10024)

Enzymes curated in Swiss-Prot (21 proteins, 7 organisms):
- Caenorhabditis elegans: set-17, Histone-lysine N-methyltransferase set-17 (A0A163UT06; experimental; PMID:24685137)
- Homo sapiens (Human): KMT2D, Histone-lysine N-methyltransferase 2D (O14686; physiological direction left-to-right; experimental; PMID:25561738); SETD1A, Histone-lysine N-methyltransferase SETD1A (O15047; physiological direction left-to-right; experimental; PMID:25561738, PMID:29937342); KMT2A, Histone-lysine N-methyltransferase 2A (Q03164; physiological direction left-to-right; experimental; PMID:12453419, PMID:19187761, PMID:19556245, PMID:24235145, PMID:25561738, PMID:26886794); KMT2C, Histone-lysine N-methyltransferase 2C (Q8NEZ4; physiological direction left-to-right; experimental; PMID:25561738, PMID:24081332); SETD7, Histone-lysine N-methyltransferase SETD7 (Q8WTS6; experimental; PMID:12540855); SETD4, SET domain-containing protein 4 (Q9NVD3; by similarity); KMT2B, Histone-lysine N-methyltransferase 2B (Q9UMN6; physiological direction left-to-right; experimental; PMID:25561738, PMID:24081332); SETD1B, Histone-lysine N-methyltransferase SETD1B (Q9UPS6; physiological direction left-to-right; experimental; PMID:25561738)
- Mus musculus (Mouse): Setd1a, Histone-lysine N-methyltransferase SETD1A (E9PYH6; physiological direction left-to-right; curator inference; PMID:24550110); Kmt2b, Histone-lysine N-methyltransferase 2B (O08550; physiological direction left-to-right; by similarity); Kmt2a, Histone-lysine N-methyltransferase 2A (P55200; physiological direction left-to-right; by similarity); Setd4, SET domain-containing protein 4 (P58467; experimental; PMID:31376731); Kmt2d, Histone-lysine N-methyltransferase 2D (Q6PDK2; physiological direction left-to-right; by similarity); Kmt2c, Histone-lysine N-methyltransferase 2C (Q8BRH4; physiological direction left-to-right; by similarity); Setd1b, Histone-lysine N-methyltransferase SETD1B (Q8CFT2; physiological direction left-to-right; by similarity); Setd7, Histone-lysine N-methyltransferase SETD7 (Q8VHL1; by similarity)
- Oryza sativa subsp. japonica (Rice): TRX1, Histone-lysine N-methyltransferase TRX1 (Q6K431; experimental; PMID:24420930)
- Danio rerio (Zebrafish) (Brachydanio rerio): setd7, Histone-lysine N-methyltransferase SETD7 (Q6DHG0; by similarity)
- Halocynthia roretzi (Sea squirt) (Cynthia roretzi): setd7, Histone-lysine N-methyltransferase SETD7 (Q7Z0G7; by similarity)
- Xenopus tropicalis (Western clawed frog) (Silurana tropicalis): setd7, Histone-lysine N-methyltransferase SETD7 (Q4QQN5; by similarity)

Literature: PMID:15235609, PMID:12453419, PMID:16682010, PMID:11850410, PMID:16433545, PMID:27129774, PMID:12372304, PMID:12540855, PMID:11779497
